D-mannose-6-phosphate (cpd00235) in ModelSEED biochemistry

formula C6H11O9P, charge -2, mass 259.0; SMILES O=P([O-])([O-])OC[C@H]1OC(O)[C@@H](O)[C@@H](O)[C@@H]1O; InChIKey NBSCHQHZLSJFNQ-QTVWNMPRSA-L

Synonyms: 6-O-phosphonato-D-mannopyranose; 6-O-phosphonato-alpha-D-mannopyranose; CPD-15979; D-Mannose 6-phosphate; D-Mannose6-phosphate; D-mannopyranose 6-phosphate; D-mannopyranose-6-P; D-mannose 6-phosphate

KEGG C00275; MetaCyc CPD-15979, MANNOSE-6P; ChEBI 58735, 60332; BiGG man6p

Formed in:
- ATP + D-Mannose <=> ADP + H+ + D-mannose-6-phosphate (rxn00975, EC 2.7.1.1, 2.7.1.7)
- ITP + D-Mannose <=> H+ + IDP + D-mannose-6-phosphate (rxn00976, EC 2.7.1.1)
- dATP + D-Mannose <=> H+ + dADP + D-mannose-6-phosphate (rxn00978, EC 2.7.1.1)
- NADP + D-mannitol, 1-(dihydrogenphosphate) <=> NADPH + H+ + D-mannose-6-phosphate (rxn01328, EC 1.1.1.224)
- Phosphoenolpyruvate [inside] + D-Mannose [outside] => Pyruvate [inside] + D-mannose-6-phosphate [inside] (rxn05610)
- H+ [outside] + D-mannose-6-phosphate [outside] <=> H+ [inside] + D-mannose-6-phosphate [inside] (rxn05676)
- D-Mannose + Protein N-pros-phosphohistidine <=> D-mannose-6-phosphate + Protein histidine (rxn06201, EC 2.7.1.69)
- 2 Phosphate [inside] + D-mannose-6-phosphate [outside] <=> 2 Phosphate [outside] + D-mannose-6-phosphate [inside] (rxn08879)
- D-mannose-6-phosphate [inside] <=> D-mannose-6-phosphate [outside] (rxn08880)
- H2O + 2(alpha-D-Mannosyl-6-phosphate)-D-glycerate <=> Glycerate + D-mannose-6-phosphate (rxn08884, EC 3.2.1.170)
- D-Mannose [inside] + Lev-EIIBCD-phosphate [outside] <=> D-mannose-6-phosphate [outside] + Lev-EIIBCD [outside] (rxn11143)
- D-Mannose [inside] + Man-EIIBC-phosphate [outside] <=> D-mannose-6-phosphate [outside] + Man-EIIBC [outside] (rxn11144)
- D-Mannose + Acyl phosphate <=> Carboxylic acid + D-mannose-6-phosphate (rxn11914, EC 2.7.1.61)
- ATP + alpha-D-Mannose <=> ADP + H+ + D-mannose-6-phosphate (rxn15173, EC 2.7.1.1)
- ATP + beta-D-Mannose <=> ADP + H+ + D-mannose-6-phosphate (rxn15174, EC 2.7.1.1)
- ITP + alpha-D-Mannose <=> H+ + IDP + D-mannose-6-phosphate (rxn15175, EC 2.7.1.1)
- ITP + beta-D-Mannose <=> H+ + IDP + D-mannose-6-phosphate (rxn15176, EC 2.7.1.1)
- dATP + alpha-D-Mannose <=> H+ + dADP + D-mannose-6-phosphate (rxn15180, EC 2.7.1.1)
- dATP + beta-D-Mannose <=> H+ + dADP + D-mannose-6-phosphate (rxn15181, EC 2.7.1.1)
- Protein N-pros-phosphohistidine + alpha-D-Mannose <=> D-mannose-6-phosphate + Protein histidine (rxn15350, EC 2.7.1.69)
- beta-D-Mannose + Protein N-pros-phosphohistidine <=> D-mannose-6-phosphate + Protein histidine (rxn15351, EC 2.7.1.69)
- Acyl phosphate + alpha-D-Mannose <=> Carboxylic acid + D-mannose-6-phosphate (rxn15731, EC 2.7.1.61)
- beta-D-Mannose + Acyl phosphate <=> Carboxylic acid + D-mannose-6-phosphate (rxn15732, EC 2.7.1.61)
- ATP + MANNOSE <=> ADP + H+ + D-mannose-6-phosphate (rxn20176, EC 2.7.1.7)
- Phosphoenolpyruvate [inside] + MANNOSE [outside] => Pyruvate [inside] + D-mannose-6-phosphate [inside] (rxn29069)
- Phosphate [outside] + D-mannose-6-phosphate [inside] <=> Phosphate [inside] + D-mannose-6-phosphate [outside] (rxn29232)
- H+ [inside] + D-Mannose [outside] + PTSH-PHOSPHORYLATED [inside] <=> D-mannose-6-phosphate [inside] + Protein-Histidines [inside] (rxn46234)
- H+ [inside] + alpha-D-Mannose [outside] + PTSH-PHOSPHORYLATED [inside] <=> D-mannose-6-phosphate [inside] + Protein-Histidines [inside] (rxn47830)
- D-Mannose [outside] + N(pros)-phospho-L-histidyl-[protein] [inside] <=> D-mannose-6-phosphate [inside] + L-histidyl-[protein] [inside] (rxn52771)
Consumed in:
- D-mannose-6-phosphate <=> D-fructose-6-phosphate (rxn00559, EC 5.3.1.8)
- D-mannose-6-phosphate <=> D-Mannose1-phosphate (rxn01329, EC 5.4.2.8)
- H2O + D-mannose-6-phosphate => Phosphate + D-Mannose (rxn08948)
- D-mannose-6-phosphate <=> beta-D-Fructose 6-phosphate (rxn15270, EC 5.3.1.8)
- Phosphoenolpyruvate + 5 H+ + D-mannose-6-phosphate => Phosphate + 2-keto-3-deoxy-D-glycero-D-galacto-nononate-9-phosphate (rxn25966)
- H2O + Phosphoenolpyruvate + D-mannose-6-phosphate => Phosphate + 2-keto-3-deoxy-D-glycero-D-galacto-nononate-9-phosphate (rxn44347, EC 2.5.1.132)
- D-mannose-6-phosphate <=> beta-D-mannopyranose 6-phosphate (rxn46570)